Pathway figure: Inactivation of the Cullin (CUL)-RING E3 ligase by the NEDD8-activating enzyme inhibitor MLN4924 triggers protective autophagy in cancer cells
Paper: Inactivation of the Cullin (CUL)-RING E3 ligase by the NEDD8-activating enzyme inhibitor MLN4924 triggers protective autophagy in cancer cells. Zhongguang Luo, et al. Autophagy. 2012 Nov 1;8(11):1677-1679. PMC3494597
Candidate Homo sapiens genes, from OCR of the figure and alias matching: NAE1, UBE2M, DEPTOR, MTOR, ATG5

Caption: Figure 1. NEDD8-activating enzyme E1 subunit 1 (NAE1) inhibitor MLN4924 triggers protective autophagy in cancer cells. CRL/SCF is a multiunit E3 ubiquitin ligase family with a CUL-RBX/ROC complex as its core structure. Post-translational neddylation of CUL is required for the activation of CRL/SCF E3 ligase. During this process, the ubiquitin-like molecule NEDD8 is transferred to CUL by NAE1, NEDD8 conjugating enzyme E2 (UBE2M/Ubc12) and the NEDD8-E3 ligase cascade. The NAE1 inhibitor MLN4924 blocks CUL neddylation and inactivates CRL/SCF to induce protective autophagy, whereas blockage of the autophagy pathway via knockdown of autophagy essential genes (such as ATG5) significantly enhances apoptosis in MLN4924-treated cells. Mechanistically, MLN4924-induced autophagy is attributed to: (a) the inhibition of MTOR activity by the accumulation of the MTOR inhibitory protein DEPTOR, which is a CRL/SCF substrate; (b) reactive oxygen species-induced stress; and (c) dysfunction of other CRL/SCF-regulated substrates and pathways to be identified. Ub, ubiquitin; N8, NEDD8; SR, substrate receptor.
